Caption: Most univariate and multivariate probability theories were derived for data space where N (number of samples) > D (number of dimensions). Expression data are usually very different (D>>>N). A study of 100 mRNA populations (one from each of 100 tumours) arrayed against 10,000 genes can be viewed as each of the 100 tumours existing in 10,000-D space. This data structure is the inverse of an epidemiological study of 10,000 subjects (samples) for which there are data from 100 measurements (dimensions), yet both data sets contain 106 data points. A further concern arises from the multimodal nature of high-dimensional data spaces. The dynamic nature of cancer and the concurrent activity of multiple biological processes occurring within the microenvironment of a tumour create a multimodal data set. Genes combine into pathways; pathways combine into networks. Genes, pathways and/or networks interact to affect subphenotypes (proliferation, apoptosis); subphenotypes contribute to clinically relevant observations (tumour size, proliferation rate). Genes in pathway 2 are directly associated with a network (and with pathway 1) and a common subphenotype (increased proliferation). Genes in pathway 2 are also inversely associated with a subphenotype (apoptosis). Here, multimodality captures the complex redundancy and degeneracy of biological systems and the concurrent expression of multiple components of a complex phenotype. For example, tumour growth reflects the balance between cell survival, proliferation and death, and cell loss from the tumour (such as through invasion and metastasis), each being regulated by a series of cellular signals and functions. Many such complex functions may coexist, such as growth-factor or hormonal stimulation of tumour cell survival or proliferation, or the ability to regulate a specific cell-death cascade. A molecular profile from a tumour may contain subpatterns of genes that reflect each of these individual characteristics. This multimodality may be problematic for statistical modelling to build either accurate cell signalling networks or robust classification schemes.
Paper: The properties of high-dimensional data spaces: implications for exploring gene and protein expression data. Robert Clarke, et al. Nat Rev Cancer. ;8(1):37-49. PMC2238676, F2
Pathway figure: The properties of high-dimensional data spaces: implications for exploring gene and protein expression data
